RHEA:19761: FMN-N(5)-oxide + NADH + H(+) = FMN + NAD(+) + H2O

Left side:
- FMN-N(5)-oxide [FMN-N5-oxide(3−)]: CHEBI:144890; formula C17H18N4O10P, charge -3; SMILES Cc1cc2c(cc1C)[n+]([O-])c1c(=O)[n-]c(=O)nc-1n2C[C@H](O)[C@H](O)[C@H](O)COP(=O)([O-])[O-]
- NADH [NADH(2−)]: CHEBI:57945; formula C21H27N7O14P2, charge -2; SMILES NC(=O)C1=CN([C@@H]2O[C@H](COP(=O)([O-])OP(=O)([O-])OC[C@H]3O[C@@H](n4cnc5c(N)ncnc54)[C@H](O)[C@@H]3O)[C@@H](O)[C@H]2O)C=CC1
- H(+) [hydron]: CHEBI:15378; formula H, charge 1; SMILES [H+]
Right side:
- FMN [FMN(3−)]: CHEBI:58210; formula C17H18N4O9P, charge -3; SMILES Cc1cc2nc3c(=O)[n-]c(=O)nc-3n(C[C@H](O)[C@H](O)[C@H](O)COP(=O)([O-])[O-])c2cc1C
- NAD(+) [NAD(1−)]: CHEBI:57540; formula C21H26N7O14P2, charge -1; SMILES NC(=O)c1ccc[n+]([C@@H]2O[C@H](COP(=O)([O-])OP(=O)([O-])OC[C@H]3O[C@@H](n4cnc5c(N)ncnc54)[C@H](O)[C@@H]3O)[C@@H](O)[C@H]2O)c1
- H2O [water]: CHEBI:15377; formula H2O, charge 0; SMILES O
Reaction SMILES (left to right): CC1=C(C)C=C2C(=C1)N(C[C@H](O)[C@H](O)[C@H](O)COP(=O)([O-])[O-])C1=NC(=O)[N-]C(=O)/C1=[N+]/2[O-].NC(=O)C1=CN([C@@H]2O[C@H](COP(=O)([O-])OP(=O)([O-])OC[C@H]3O[C@@H](N4C=NC5=C4N=CN=C5N)[C@H](O)[C@@H]3O)[C@@H](O)[C@H]2O)C=CC1.[H+]>>CC1=C(C)C=C2C(=C1)/N=C1/C(=O)[N-]C(=O)N=C1N2C[C@H](O)[C@H](O)[C@H](O)COP(=O)([O-])[O-].NC(=O)C1=CC=C[N+]([C@@H]2O[C@H](COP(=O)([O-])OP(=O)([O-])OC[C@H]3O[C@@H](N4C=NC5=C4N=CN=C5N)[C@H](O)[C@@H]3O)[C@@H](O)[C@H]2O)=C1.[H]O[H]
Status: approved, chemically balanced.
Cross-references: MetaCyc RXN-20706
Comment: This reaction may occur spontaneously. RHEA:19761 part of RHEA:12312 RHEA:19761 part of RHEA:31587 RHEA:19761 part of RHEA:31599

Literature: PMID:28784589, PMID:27120486
